Organism: Homo sapiens
Assembly: Heterotetramer

Components:
1. SLC9A3 (Sodium/hydrogen exchanger 3, UniProt P48764), 2 copies
2. CHP1 (Calcineurin B homologous protein 1, UniProt Q99653), 2 copies

Rhea reactions: RHEA:29419
PDB structures: 7X2U
EMDB maps: EMD-32971
Evidence: physical interaction evidence used in manual assertion (ECO:0000353); intact:EBI-63181317
References: PMID 35613257

Complex: Sodium/proton exchanger complex, NHE3-CHP1 variant
Complex Portal accession: CPX-26466

Electroneutral ATP-dependent, secondary active transporter present in the basolateral plasma membrane of polarized epithelia where it mediates the exchange of extracellular Na+ for intracellular H+ thus maintaining a neutral intracellular pH and cell volume.

Properties: The SLC9A3 molecules form a symmetrical dimer, linking via a region of their transmembrane domains. The two CHP1 molecules reside at opposite ends of the SLC9A3 dimer. When transitioning between on outward and inward state, the SLC9A3 dimerization domain remains fixed in position while the core domain undergoes up and down movement across the membrane.

Gene Ontology: cation-transporting ATPase complex (GO:0090533); sodium:proton antiporter activity (GO:0015385); intracellular sodium ion homeostasis (GO:0006883); regulation of intracellular pH (GO:0051453); basolateral plasma membrane (GO:0016323)